# dTDP-galactose 6-dehydrogenase
EC 1.1.1.186
Class: Oxidoreductases > Acting on the CH-OH group of donors > With NAD+ or NADP+ as acceptor
Systematic name: dTDP-D-galactose:NADP+ 6-oxidoreductase
Also called: thymidine-diphosphate-galactose dehydrogenase

[Reaction]
dTDP-D-galactose + 2 NADP+ + H2O = dTDP-D-galacturonate + 2 NADPH + 2 H+

[Reactions in KEGG]
dTDP-galactose + H2O + 2 NAD+ <=> dTDP-D-galacturonate + 2 NADH + 2 H+ (R03826)
dTDP-galactose + 2 NADP+ + H2O <=> dTDP-D-galacturonate + 2 NADPH + 2 H+ (R07150)

[Substrates]
dTDP-D-galactose; NADP+; H2O

[Products]
dTDP-D-galacturonate; NADPH; H+

[History]
EC 1.1.1.186 created 1984, modified 2002

[References]
Katan R and Avigad G. NADP dependent oxidation of TDP-glucose by an enzyme system from sugar beets. Biochem Biophys Res Commun 24:18-24 (1966) PMID:4381717
